Compound: GDP-D-glycero-alpha-D-manno-heptose
KEGG compound C19881

[Properties]
  Formula: C17H27N5O17P2
  Exact mass: 635.0877
  Mol weight: 635.37

[Reactions]
  D-glycero-alpha-D-manno-Heptose 1-phosphate + GTP <=> GDP-D-glycero-alpha-D-manno-heptose + Diphosphate (R09772, EC 2.7.7.71)

[Pathways]
  O-Antigen nucleotide sugar biosynthesis (map00541)
  Metabolic pathways (map01100)
  Biosynthesis of nucleotide sugars (map01250)

[Modules]
  GDP-DDmanHep biosynthesis, sedoheptulose-7P => GDP-DDmanHep (M01028)

[Classification]
  Nucleotide sugars [br08020.html] > Monosaccharides vs nucleotides

[Cross-references]
  PubChem: 135626347
